Beta-D-glucan-w-C-3-substitution (cpd22452) in ModelSEED biochemistry

formula C12H19O11R3, charge 0; SMILES *O[C@@H]1O[C@H](CO)[C@@H](O)[C@H](O[C@@H]2O[C@H](CO)[C@@H](O*)[C@H](O*)[C@H]2O)[C@H]1O

Synonyms: a beta-D-glucan with a C3-substituted glucose

MetaCyc Beta-D-glucan-w-C-3-substitution

Consumed in:
- Beta-D-glucan-w-C-3-substitution <=> 2 Beta-D-Glucans (rxn17978, EC 3.2.1.6)
- H2O + Beta-D-glucan-w-C-3-substitution <=> 2 Beta-D-Glucans (rxn47228, EC 3.2.1.6)